L-threonine degradation via oxydo-reductase pathway in Shewanella sp. (strain ANA-3)

Class: Amino-acid degradation

Sub-pathway: glycine from L-threonine
Step 1 of 2: L-threonine 3-dehydrogenase, gene tdh (Shewana3_4105), UniProt A0L2Q3, EC 1.1.1.103
  L-threonine + NAD(+) = (2S)-2-amino-3-oxobutanoate + NADH + H(+) [RHEA:13161]
  Cofactors: Zn(2+)
  Location: Cytoplasm
  Evidence for the pathway: by sequence model
